multiple organisms: transport reactions

Source: MetaCyc

Reactions:
- L-phenylalanine [out] + ATP + H2O => L-phenylalanine + ADP + phosphate + H+ (EC 7.4.2.2; TRANS-RXN-312)
   enzyme: transport of L-phenylalanine [Escherichia coli], encoded by livM (b3456) + livH (b3457) + livG (b3455) + livF (b3454) + livJ (b3460)
   enzyme: L-phenylalanine transport [Escherichia coli], encoded by livK (b3458) + livM (b3456) + livH (b3457) + livG (b3455) + livF (b3454)
- an [HPr protein]-Nπ-phospho-L-histidine + salicin [out] => salicin 6-phosphate + an [HPr]-L-histidine (EC 2.7.1.199; TRANS-RXN-153A)
   enzyme: transport of salicin [Escherichia coli], encoded by ascF (b2715)
   enzyme: transport and phosphorylation of salicin [Escherichia coli], encoded by bglF (b3722)
- H+ [out] + uracil [out] <=> H+ + uracil (TRANS-RXN-132)
   enzyme: uracil:H+ symporter [Escherichia coli], encoded by rutG (b1006); inhibited by carbonylcyanide m-chlorophenylhydrazone, 5-fluorouracil (competitive), alloxanthine (competitive), xanthine (competitive), thymine (competitive), cytosine (competitive)
   enzyme: uracil:H+ symporter UraA [Escherichia coli], encoded by uraA (b2497); inhibited by carbonylcyanide m-chlorophenylhydrazone, 5-fluorouracil (competitive), cytosine (competitive)
- H+ [out] + L-leucine <=> H+ + L-leucine [out] (TRANS-RXN0-270)
   enzyme: leucine exporter [Escherichia coli], encoded by leuE (b1798)
   enzyme: L-leucine:H+ antiport [Escherichia coli], encoded by yjeH (b4141)
- H+ [out] + L-threonine <=> H+ + L-threonine [out] (TRANS-RXN0-0244)
   enzyme: L-threonine:H+ antiporter [Escherichia coli], encoded by rhtA (b0813); inhibited by carbonylcyanide m-chlorophenylhydrazone
   enzyme: L-threonine:H+ antiport [Escherichia coli], encoded by rhtB (b3824)
   enzyme: L-threonine:H+ antiporter [Escherichia coli], encoded by rhtC (b3823)
- H+ [out] + putrescine [out] <=> H+ + putrescine (TRANS-RXN-69)
   enzyme: putrescine:H+ symporter PuuP [Escherichia coli], encoded by puuP (b1296)
   enzyme: putrescine:H+ symporter [Escherichia coli], encoded by potE (b0692)
   enzyme: putrescine:H+ symporter PlaP [Escherichia coli], encoded by plaP (b2014)
- H+ + 2 caldariellaquinol + oxygen => H+ [out] + 2 caldariellaquinone + 2 H2O (EC 7.1.1.4; TRANS-RXN-240)
   enzyme: caldariellaquinol oxidase [Sulfolobus acidocaldarius], encoded by soxM (Saci_2263) + soxE (Saci_2262), P39477 (Saci_2086) + soxC (Saci_2087) + soxB (Saci_2088) + soxA (Saci_2089)
- selenate [out] + H2O + ATP => selenate + ADP + phosphate + H+ (TRANS-RXN0-478)
   enzyme: selenate ABC transporter [Escherichia coli], encoded by sbp (b3917) + cysW (b2423) + cysU (b2424) + cysA (b2422)
   enzyme: selenate  ABC transporter [Escherichia coli], encoded by cysU (b2424) + cysW (b2423) + cysA (b2422) + cysP (b2425)
- Na+ + 2 H+ [out] <=> Na+ [out] + 2 H+ (TRANS-RXN-129)
   enzyme: Na+ : H+ antiporter [Escherichia coli], encoded by mdtM (b4337); inhibited by carbonylcyanide m-chlorophenylhydrazone
   enzyme: Na+:H+ antiporter [Escherichia coli], encoded by nhaA (b0019)
- H+ [out] + a tripeptide [out] <=> H+ + a tripeptide (TRANS-RXN0-267)
   enzyme: transport of a tripeptide [Escherichia coli], encoded by dtpB (b3496), dtpC (b4130), dtpA (b1634)
- H+ [out] + (S)-lactate [out] <=> H+ + (S)-lactate (TRANS-RXN-104)
   enzyme: (S)-lactate transporter [Escherichia coli], encoded by glcA (b2975), lldP (b3603)
- (S)-2-hydroxybutanoate [out] + H+ [out] <=> (S)-2-hydroxybutanoate + H+ (TRANS-RXN0-622)
   enzyme: (S)-2-hydroxybutanoate transporter [Escherichia coli], encoded by lldP (b3603), glcA (b2975)
- calcium hydrogenphosphate [out] + H+ [out] <=> calcium hydrogenphosphate + H+ (TRANS-RXN-278)
   enzyme: calcium hydrogenphosphate:H+ symporter [Escherichia coli], encoded by pitA (b3493), pitB (b2987)
- Ca2+ + ATP + H2O => Ca2+ [out] + ADP + phosphate + H+ (EC 7.2.2.10; TRANS-RXN-194)
   enzyme: plastid envelope ATPase [Arabidopsis thaliana], encoded by ACA1 (At1g27770)
- Co2+ [out] => Co2+ (TRANS-RXN-141A)
   enzyme: Co2+ transporter [Escherichia coli], encoded by corA (b3816), zupT (b3040)
- D-glucarate [out] + H+ [out] <=> D-glucarate + H+ (TRANS-RXN0-204)
   enzyme: D-glucarate:proton symporter [Escherichia coli], encoded by gudP (b2789)
   enzyme: D-glucarate transporter [Escherichia coli], encoded by garP (b3127)
- H+ [out] + α-lactose <=> H+ + α-lactose [out] (TRANS-RXN-82)
   enzyme: sugar exporter SetA [Escherichia coli], encoded by setA (b0070); inhibited by phenylethyl-β-D-galactopyranoside, p-aminophenyl-α-D-glucoside, β-D-cellobiose, phenyl-α-D-glucoside, melibiose, phenyl-β-D-glucoside, carbonylcyanide m-chlorophenylhydrazone, p-aminophenyl-β-D-glucoside
   enzyme: sugar exporter SetB [Escherichia coli], encoded by setB (b2170); inhibited by carbonylcyanide m-chlorophenylhydrazone
- maltose [out] + H+ [out] => maltose + H+ (TRANS-RXN-245)
   enzyme: maltose transporter, gene not recorded (protein sucrose transporter)
   enzyme: maltose transporter [Arabidopsis thaliana], encoded by SUC2 (At1g22710), SUC1 (At1g71880)
- K+ [out] + Na+ [out] => K+ + Na+ (TRANS-RXN-188)
   enzyme: potassium-sodium symporter, gene not recorded
   enzyme: high-affinity potassium uptake transporter, gene not recorded
   enzyme: sodium-potassium transporter [Arabidopsis thaliana], encoded by HKT1 (At4g10310)
- nitrite => nitrite [out] (TRANS-RXN-137)
   enzyme: nitrite transporter NirC [Escherichia coli], encoded by nirC (b3367)
   enzyme: transport of nitrite [Escherichia coli], encoded by narK (b1223)
- 3,6-diamino-10-methylacridinium [out] + H+ [out] => 3,6-diamino-10-methylacridinium [out] + H+ (TRANS-RXN-354)
   enzyme: acriflavin efflux pump [Escherichia coli], encoded by acrA (b0463) + tolC (b3035) + acrB (b0462); inhibited by carbonylcyanide m-chlorophenylhydrazone
   enzyme: acriflavine efflux pump [Escherichia coli], encoded by tolC (b3035) + acrE (b3265) + acrF (b3266)
- succinate + (S)-malate [out] <=> (S)-malate + succinate [out] (TRANS-RXN-106B)
   enzyme: succinate:malate antiport [Escherichia coli], encoded by dcuA (b4138)
   enzyme: malate:succinate antiporter [Escherichia coli], encoded by dcuB (b4123)
- H+ [out] + L-serine [out] <=> H+ + L-serine (TRANS-RXN-71)
   enzyme: L-serine:H+ symporter [Escherichia coli], encoded by tdcC (b3116)
   enzyme: serine:H+ symporter SdaC [Escherichia coli], encoded by sdaC (b2796)
- an erythromycin [out] + H+ [out] => an erythromycin [out] + H+ (TRANS-RXN-367)
   enzyme: erthromycin efflux pump [Escherichia coli], encoded by tolC (b3035) + acrE (b3265) + acrF (b3266), tolC (b3035) + mdtE (b3513) + mdtF (b3514)
- guanine [out] + H+ [out] => guanine + H+ (TRANS-RXN0-578)
   enzyme: guanine transport [Escherichia coli], encoded by ghxP (b4064), ghxQ (b4464)
- (R)-glycerate [out] + H+ [out] <=> (R)-glycerate + H+ (TRANS-RXN0-523)
   enzyme: D-glycerate:proton symporter [Escherichia coli], encoded by gudP (b2789)
   enzyme: D-glycerate transporter [Escherichia coli], encoded by garP (b3127)
- selenite [out] + H2O + ATP => selenite + ADP + phosphate + H+ (TRANS-RXN0-479)
   enzyme: selenite  ABC transporter [Escherichia coli], encoded by cysU (b2424) + cysW (b2423) + cysA (b2422) + cysP (b2425)
   enzyme: selenite ABC transporter [Escherichia coli], encoded by sbp (b3917) + cysW (b2423) + cysU (b2424) + cysA (b2422)
- H+ [out] + phosphate [out] <=> H+ + phosphate (TRANS-RXN-114)
   enzyme: phosphate:H+ symporter [Escherichia coli], encoded by pitA (b3493), pitB (b2987)
- H+ [out] + glycolate [out] <=> H+ + glycolate (TRANS-RXN-105)
   enzyme: glycolate transporter [Escherichia coli], encoded by lldP (b3603), glcA (b2975)
- ATP + putrescine + H2O => ADP + putrescine [out] + phosphate + H+ (EC 7.6.2.16; TRANS-RXN-328)
   enzyme: putrescine ABC exporter [Escherichia coli], encoded by sapF (b1290) + sapC (b1292) + sapB (b1293) + sapD (b1291)
- a 2,3,4-saturated fatty acid [out] + ATP + coenzyme A + H+ [out] => a 2,3,4-saturated fatty acyl CoA + AMP + diphosphate + H+ (EC 6.2.1.3; TRANS-RXN0-623)
   enzyme: short chain acyl-CoA synthetase (transporting) [Escherichia coli], encoded by fadK (b1701); cofactors: Mg2+; located in inner membrane (sensu Gram-negative Bacteria), cytosol
   enzyme: fatty acyl-CoA synthetase (transporting) [Escherichia coli], encoded by fadD (b1805); cofactors: Mg2+; inhibited by thiocyanate, perchlorate; located in inner membrane (sensu Gram-negative Bacteria), cytosol
- H+ [out] + K+ [out] => H+ + K+ (TRANS-RXN-3)
   enzyme: K+ transporter TrkH [Escherichia coli], encoded by trkH (b3849)
   enzyme: K+ transporter TrkG [Escherichia coli], encoded by trkG (b1363)
- an [HPr protein]-Nπ-phospho-L-histidine + D-sorbitol [out] => D-sorbitol 6-phosphate + an [HPr]-L-histidine (EC 2.7.1.198; TRANS-RXN-169)
   enzyme: transport and phosphorylation of D-sorbitol [Escherichia coli], encoded by mtlA (b3599), srlA (b2702) + srlB (b2704) + srlE (b2703)
   enzyme: transport of D-sorbitol [Escherichia coli], encoded by gatB (b2093) + gatA (b2094)
- H+ [out] + melibiose [out] <=> H+ + melibiose (TRANS-RXN-94)
   enzyme: melibiose:H+/Na+/Li+ symporter [Escherichia coli], encoded by melB (b4120)
   enzyme: melibiose:H+ symporter [Escherichia coli], encoded by lacY (b0343)
- fumarate [out] + 2 H+ [out] <=> fumarate + 2 H+ (TRANS-RXN0-553)
   enzyme: fumarate transporter [Escherichia coli], encoded by dauA (b1206)
   enzyme: transport of fumarate [Escherichia coli], encoded by dctA (b3528)
- an [HPr protein]-Nπ-phospho-L-histidine + N-acetyl-D-glucosamine [out] => an [HPr]-L-histidine + N-acetyl-D-glucosamine 6-phosphate (EC 2.7.1.193; TRANS-RXN-167)
   enzyme: N-acetylglucosamine PTS permease [Escherichia coli], encoded by nagE (b0679)
   enzyme: N-acetyl-D-glucosamine PTS permease [Escherichia coli], encoded by manZ (b1819) + manY (b1818) + manX (b1817)
- H+ [out] + Cd2+ => H+ + Cd2+ [out] (TRANS-RXN0-244)
   enzyme: Cd2+:H+ antiporter [Escherichia coli], encoded by fieF (b3915)
   enzyme: Cd2+ export, gene not recorded (protein cobalt-zinc-cadmium resistance protein + cobalt-zinc-cadmium resistance protein + cation efflux system protein)
- salicin [out] + H+ [out] => salicin + H+ (TRANS-RXN-246)
   enzyme: salicin transporter [Arabidopsis thaliana], encoded by SUC2 (At1g22710)
   enzyme: salicin transporter, gene not recorded (protein sucrose transporter)
- Fe2+ [out] => Fe2+ (TRANS-RXN-8)
   enzyme: Fe2+ transporter [Escherichia coli], encoded by feoB (b3409), zupT (b3040)
- H+ [out] + K+ <=> H+ + K+ [out] (TRANS-RXN-42)
   enzyme: K+:H+ antiporter [Escherichia coli], encoded by mdfA (b0842)
   enzyme: K+ : H+ antiporter KefC [Escherichia coli], encoded by kefC (b0047)
   enzyme: Na+/K+:H+ antiporter ChaA [Escherichia coli], encoded by chaA (b1216)
   enzyme: K+ : H+ antiporter KefB [Escherichia coli], encoded by kefB (b3350)
- hexane [out] + H+ [out] => hexane [out] + H+ (TRANS-RXN-355)
   enzyme: n-hexane efflux pump [Escherichia coli], encoded by tolC (b3035) + acrE (b3265) + acrF (b3266), acrA (b0463) + tolC (b3035) + acrB (b0462)
- ATP [out] + ADP + phosphate => ATP + ADP [out] + phosphate [out] (TRANS-RXN-243)
   enzyme: ATP/ADP transporter (ATP import to stroma) [Arabidopsis thaliana], encoded by AATP1 (At1g80300)
   enzyme: ATP / ADP transporter [Arabidopsis thaliana], encoded by AATP2 (At1g15500)
- K+ [out] => K+ (TRANS-RXN-186)
   enzyme: potassium channel [Arabidopsis thaliana], encoded by KAT1 (At5g46240), AKT1 (At2g26650)
   enzyme: K+ channel inward rectifying, gene not recorded
   enzyme: potassium channel, gene not recorded
- an [HPr protein]-Nπ-phospho-L-histidine + D-mannitol [out] => D-mannitol 1-phosphate + an [HPr]-L-histidine (EC 2.7.1.197; TRANS-RXN-156)
   enzyme: transport and phosphorylation of D-mannitol [Escherichia coli], encoded by mtlA (b3599); inhibited by D-sorbitol
   enzyme: transport and phosphorylation of D-mannitol [Escherichia coli], encoded by srlA (b2702) + srlB (b2704) + srlE (b2703)
   enzyme: D-mannitol transport [Escherichia coli], encoded by cmtB (b2934) + cmtA (b2933)
- 2 H+ [out] + succinate [out] <=> 2 H+ + succinate (TRANS-RXN-121)
   enzyme: succinate:H+ symporter [Escherichia coli], encoded by satP (b0010)
   enzyme: transport of succinate [Escherichia coli], encoded by dctA (b3528)
   enzyme: succinate transporter [Escherichia coli], encoded by dauA (b1206)
- deoxycholate [out] + H+ [out] => deoxycholate [out] + H+ (TRANS-RXN-352)
   enzyme: deoxycholate efflux pump [Escherichia coli], encoded by tolC (b3035) + mdtE (b3513) + mdtF (b3514), tolC (b3035) + mdtC (b2076) + mdtB (b2075) + mdtA (b2074)
- hypoxanthine [out] + H+ [out] => hypoxanthine + H+ (TRANS-RXN0-562)
   enzyme: hypoxanthine transport [Escherichia coli], encoded by ghxQ (b4464); inhibited by azaguanine (competitive), purine-6-thiol (competitive), thioguanine (competitive), 1-methylguanine (competitive), guanine (competitive)
   enzyme: hypoxanthine transport [Escherichia coli], encoded by ghxP (b4064); inhibited by azaguanine (competitive), purine-6-thiol (competitive), guanine (competitive), thioguanine (competitive), 1-methylguanine (competitive)
- H+ [out] + L-homoserine <=> H+ + L-homoserine [out] (TRANS-RXN-242)
   enzyme: L-homoserine:H+ antiporter [Escherichia coli], encoded by rhtA (b0813); inhibited by carbonylcyanide m-chlorophenylhydrazone
   enzyme: homoserine:H+ antiport [Escherichia coli], encoded by rhtB (b3824)
- Cu2+ + ATP + H2O => Cu2+ [out] + ADP + phosphate + H+ (EC 7.2.2.9; TRANS-RXN-178)
   enzyme: Cu transporting P-type ATPase [Arabidopsis thaliana], encoded by PAA2 (At5g21930)
   enzyme: copper-transporting ATPase [Arabidopsis thaliana], encoded by HMA5 (At1g63440), PAA1 (At4g33520)
   enzyme: Cu-ATPase, gene not recorded
- a dipeptide [out] + H+ [out] <=> a dipeptide + H+ (TRANS-RXN0-288)
   enzyme: transport of a dipeptide [Escherichia coli], encoded by dtpA (b1634), dtpB (b3496), dtpC (b4130)
   enzyme: dipeptide transport [Escherichia coli], encoded by dtpD (b0709)
- succinate + fumarate [out] <=> fumarate + succinate [out] (TRANS-RXN-106)
   enzyme: succinate:fumarate antiporter [Escherichia coli], encoded by dcuC (b0621)
   enzyme: fumarate:succinate antiporter [Escherichia coli], encoded by dcuB (b4123)
   enzyme: succinate:fumarate antiport [Escherichia coli], encoded by dcuA (b4138)
- deoxycholate + H+ [out] => deoxycholate [out] + H+ (TRANS-RXN-365)
   enzyme: deoxycholate efflux pump [Escherichia coli], encoded by tolC (b3035) + emrA (b2685) + emrB (b2686), tolC (b3035) + emrK (b2368) + emrY (b2367)
- 2 Na+ + a ubiquinone + NADH + H+ => 2 Na+ [out] + an ubiquinol + NAD+ (EC 7.2.1.1; TRANS-RXN-214)
   enzyme: Na(+)-translocating NADH-quinone reductase [Vibrio cholerae], encoded by nqrF (VC_2290) + nqrE (VC_2291) + nqrD (VC_2292) + nqrC (VC_2293) + nqrB (VC_2294) + nqrA (VC_2295); cofactors: a [2Fe-2S] iron-sulfur cluster, a flavin
- Na+ + H+ [out] => H+ + Na+ [out] (TRANS-RXN-101)
   enzyme: Na+:H+ antiporter [Escherichia coli], encoded by mdfA (b0842)
   enzyme: Na+/K+:H+ antiporter ChaA [Escherichia coli], encoded by chaA (b1216); inhibited by Mg2+
- fumarate [out] + 3 H+ [out] <=> fumarate + 3 H+ (TRANS-RXN-299)
   enzyme: fumarate:H+ symporter [Escherichia coli], encoded by dcuC (b0621), dcuB (b4123)
   enzyme: fumarate:H+ symport [Escherichia coli], encoded by dcuA (b4138)
- (R)-lactate [out] + H+ [out] => (R)-lactate + H+ (TRANS-RXN0-515)
   enzyme: (R)-lactate transporter [Escherichia coli], encoded by lldP (b3603)
- an [HPr protein]-Nπ-phospho-L-histidine + D-glucosamine [out] => D-glucosamine 6-phosphate + an [HPr]-L-histidine (EC 2.7.1.191; TRANS-RXN-167A)
   enzyme: D-glucosamine PTS permease [Escherichia coli], encoded by manZ (b1819) + manY (b1818) + manX (b1817), nagE (b0679)
- formate <=> formate [out] (TRANS-RXN-1)
   enzyme: formate channel [Escherichia coli], encoded by focB (b2492)
- H+ [out] + D-gluconate [out] <=> H+ + D-gluconate (TRANS-RXN0-209)
   enzyme: D-gluconate transporter [Escherichia coli], encoded by gntU (b4476)
   enzyme: D-gluconate transprter [Escherichia coli], encoded by gntP (b4321)
   enzyme: gluconate transporter [Escherichia coli], encoded by idnT (b4265)
   enzyme: high-affinity gluconate transporter [Escherichia coli], encoded by gntT (b3415)
- H+ [out] + L-phenylalanine [out] <=> H+ + L-phenylalanine (TRANS-RXN-56)
   enzyme: phenylalanine:H+ symporter PheP [Escherichia coli], encoded by pheP (b0576)
   enzyme: L-phenylalanine:H+ symporter [Escherichia coli], encoded by aroP (b0112)
- ethidium [out] + H+ [out] => ethidium [out] + H+ (TRANS-RXN-359)
   enzyme: ethidium efflux pump [Escherichia coli], encoded by acrA (b0463) + tolC (b3035) + acrB (b0462), tolC (b3035) + mdtE (b3513) + mdtF (b3514)
- magnesium hydrogenphosphate [out] + H+ [out] <=> magnesium hydrogenphosphate + H+ (TRANS-RXN-277)
   enzyme: magnesium hydrogenphosphate:H+ symporter [Escherichia coli], encoded by pitB (b2987), pitA (b3493)
- 2 H+ [out] + L-aspartate [out] <=> 2 H+ + L-aspartate (TRANS-RXN-122A)
   enzyme: aspartate transport [Escherichia coli], encoded by dauA (b1206)
   enzyme: L-aspartate:H+ symporter [Escherichia coli], encoded by gltP (b4077)
   enzyme: transport of L-aspartate [Escherichia coli], encoded by dctA (b3528)
- galactarate [out] + H+ [out] <=> galactarate + H+ (TRANS-RXN0-203)
   enzyme: D-galactarate transporter [Escherichia coli], encoded by garP (b3127)
   enzyme: galactarate:proton symporter [Escherichia coli], encoded by gudP (b2789)
- sucrose [out] + H+ [out] => sucrose + H+ (TRANS-RXN-244)
   enzyme: sucrose transporter, gene not recorded
   enzyme: sucrose transporter [Arabidopsis thaliana], encoded by SUC1 (At1g71880), SUC2 (At1g22710); inhibited by maltose
- glycine betaine [out] <=> glycine betaine (TRANS-RXN0-490)
   enzyme: transport of glycine betaine [Escherichia coli], encoded by ompF (b0929), ompC (b2215)
- H+ [out] + Zn2+ => H+ + Zn2+ [out] (TRANS-RXN0-200)
   enzyme: Zn2+ export, gene not recorded (protein cobalt-zinc-cadmium resistance protein + cobalt-zinc-cadmium resistance protein + cation efflux system protein)
   enzyme: Zn2+:H+ antiporter [Escherichia coli], encoded by fieF (b3915), zitB (b0752)
- H+ [out] + L-tryptophan [out] <=> H+ + L-tryptophan (TRANS-RXN-76)
   enzyme: tryptophan:H+ symporter [Escherichia coli], encoded by mtr (b3161)
   enzyme: L-tryptophan:H+ symporter [Escherichia coli], encoded by aroP (b0112)
   enzyme: tryptophan:H+ symporter TnaB [Escherichia coli], encoded by tnaB (b3709)
- (S)-malate => (S)-malate [out] (TRANS-RXN-224)
   enzyme: malate/oxaloacetate antiporter, gene not recorded
- a siderophore-bound Fe(III) [out] + H+ => a siderophore-bound Fe(III) + H+ [out] (TRANS-RXN-172)
   enzyme: Fe(III)-phytosiderophore transporter, gene not recorded
   enzyme: Fe(III)-phytosiderophore transporter [Zea mays], encoded by YS1 (Q9AY27)
- oxaloacetate => oxaloacetate [out] (TRANS-RXN-226)
   enzyme: oxaloacetate-malate antiporter, gene not recorded
   enzyme: oxaloacetate transporter, gene not recorded
- a (2E)-2-enoyl-CoA + NADH + H+ => a 2,3,4-saturated fatty acyl CoA + NAD+ (EC 1.3.1.44; TRANS-2-ENOYL-COA-REDUCTASE-NAD+-RXN)
   enzyme: trans-2-enoyl-CoA reductase (NAD+) [Euglena gracilis], encoded by TER (Q5EU90); located in mitochondrion
